Organism: Actinobacillus pleuropneumoniae serotype 7 (strain AP76)

Sub-pathway: L-glutamate 5-semialdehyde from L-glutamate
Step 2 of 2: Gamma-glutamyl phosphate reductase, gene proA (APP7_2039), UniProt B3H321, EC 1.2.1.41
  L-glutamate 5-semialdehyde + phosphate + NADP(+) = L-glutamyl 5-phosphate + NADPH + H(+) [RHEA:19541]
  Location: Cytoplasm
  Function: Catalyzes the NADPH-dependent reduction of L-glutamate 5-phosphate into L-glutamate 5-semialdehyde and phosphate. The product spontaneously undergoes cyclization to form 1-pyrroline-5-carboxylate.
  Evidence for the pathway: by sequence model

Pathway: L-proline biosynthesis (amino-acid biosynthesis) in Actinobacillus pleuropneumoniae serotype 7 (strain AP76).
